L-cysteine biosynthesis in Streptococcus pyogenes serotype M6 (strain ATCC BAA-946 / MGAS10394)

Class: Amino-acid biosynthesis

Sub-pathway: L-cysteine from L-serine
Step 2 of 2: Cysteine synthase, gene cysK (M6_Spy1375), UniProt Q5XAQ3, EC 2.5.1.47
  O-acetyl-L-serine + hydrogen sulfide = L-cysteine + acetate [RHEA:14829]
  Cofactors: pyridoxal 5'-phosphate
